YPR147C (SGD:S000006351)
GO-CAM causal activity model. Organism: Saccharomyces cerevisiae S288C.

Annotated activities:
- YPR147C has hydrolase activity, acting on ester bonds [direct assay: PMID 29491250]
- YPR147C acts in triglyceride catabolic process [mutant phenotype: PMID 29491250]
- YPR147C acts in lipid metabolic process [mutant phenotype: PMID 29491250]
- YPR147C has triacylglycerol lipase activity [direct assay: PMID 29491250]
Other statements:
- YPR147C (located in cytoplasm) [high throughput direct assay: PMID 14562095]
- YPR147C (located in lipid droplet) [direct assay: PMID 24868093]